7,8-dihydroneopterin triphosphate biosynthesis in Xanthomonas campestris pv. campestris (strain 8004)

Class: Cofactor biosynthesis

Sub-pathway: 7,8-dihydroneopterin triphosphate from GTP
Step 1 of 1: GTP cyclohydrolase FolE2, gene folE2 (XC_2471), UniProt Q4UTV2, EC 3.5.4.16
  GTP + H2O = 7,8-dihydroneopterin 3'-triphosphate + formate + H(+) [RHEA:17473]
  Evidence for the pathway: by sequence model
